Smg5: innate immunity interactions
Curated in InnateDB. Organism: Mus musculus.

- Complex of 291 interactors (physical association; G3bp1 rna, Mug1 rna, Sepsecs rna, Kif24 rna, Rtn3 rna, Tmem210 rna, Bpifb5 rna, Bcas1 rna, Mamld1 rna, 4933411K16Rik rna, Mfge8 rna, Tead3 rna, Cope rna, P4htm rna, Dnttip1 rna, Rab11fip2 rna, Dnajc10 rna, Src rna, Fbxo28 rna, Fstl4 rna, Mrpl15 rna, Zc3h10 rna, Mob3b rna, Mt4 rna, Bdkrb1 rna, Hmox1 rna, 6030452D12Rik rna, Ubr3 rna, Ikbke rna, Ctnna1 rna, Dcaf7 rna, Kndc1 rna, Camk1g rna, Dcaf5 rna, Hira rna, Ranbp2 rna, Kpnb1 rna, Mink1 rna, BC025446 rna, 1700019G17Rik rna, Ddx17 rna, Taar9 rna, Pgf rna, Mapk8ip2 rna, Rps2 rna, Slc25a4 rna, Chid1 rna, Slc25a1 rna, Pycrl rna, Tmprss3 rna, Gm6460 rna, Draxin rna, Tnxb rna, Fus rna, Rangap1 rna, Stk17b rna, Gtpbp6 rna, Fgfr4 rna, Miox rna, 2310061C15Rik rna, Tnrc6c rna, Nlrc5 rna, Epn1 rna, Dlst rna, Neu1 rna, Asb13 rna, Rere rna, Luc7l2 rna, Srsf1 rna, Ccnc rna, Ebf4 rna, Chd4 rna, Mknk2 rna, Hadh rna, Scarf2 rna, 2310036O22Rik rna, Acsf2 rna, Cxcr4 rna, Ddi2 rna, Mtch2 rna, Zfp692 rna, Ifngr2 rna, March6 rna, Rundc3a rna, Snhg3 rna, Kpna2 rna, Sox15 rna, BC005537 rna, Hdac10 rna, Pcsk7 rna, Npm3 rna, Pfkl rna, Gabarap rna, Serpina10 rna, Ddx51 rna, Sdk2 rna, Csnk1g2 rna, Pi4ka rna, Rnf115 rna, Sumo3 rna, Gnpat rna, Masp2 rna, Tbrg4 rna, Vamp2 rna, Sdf2l1 rna, Alg9 rna, Cth rna, Parvg rna, Tssk5 rna, Sh3rf1 rna, Zranb2 rna, Sec24c rna, Recql5 rna, Psmd6 rna, Parl rna, Rsl24d1 rna, Rnf5 rna, Mdn1 rna, Rab4b rna, Rexo1 rna, Thumpd3 rna, Atp13a2 rna, Pou2af1 rna, Timm23 rna, Chd3 rna, Tmbim6 rna, Ifrd2 rna, Srsf5 rna, Gnas rna, Smg5 rna, Hnrnpab rna, Mal rna, Pex19 rna, Srpr rna, Rnf4 rna, Olfr1163 rna, Traf2 rna, Bap1 rna, Aspa rna, Shisa5 rna, Acaca rna, Ddx50 rna, Olfr684 rna, Rbx1 rna, Coq6 rna, Dtnb rna, Eif4g1 rna, Morc2a rna, Opn5 rna, Anapc2 rna, Lrrc33 rna, Rabggtb rna, Pdia6 rna, Tcf3 rna, Glt8d1 rna, Wdr61 rna, Inhbb rna, Adnp2 rna, Ilf3 rna, Ubp1 rna, Ranbp3 rna, R3hdm1 rna, Mcm7 rna, Xrn2 rna, Hiat1 rna, Mcm4 rna, Pa2g4 rna, P2rx4 rna, Dand5 rna, Slc29a1 rna, Elovl1 rna, Ccna2 rna, Rbm38 rna, Dtymk rna, Appbp2 rna, ORF61 rna, Mef2d rna, Mkrn1 rna, Tkt rna, Ddx49 rna, Dgkz rna, Amy1 rna, Nat10 rna, Ankzf1 rna, Cabin1 rna, Ptp4a2 rna, Lactb2 rna, Pml rna, Imp3 rna, Polr2d rna, Bst2 rna, Emd rna, 2010204K13Rik rna, D4Wsu53e rna, Lrrc71 rna, Rcl1 rna, Arhgap23 rna, Ahcy rna, Bhlhe40 rna, Cyb5r1 rna, Bag3 rna, Ivns1abp rna, Lphn1 rna, Ak2 rna, Spcs3 rna, Tug1 rna, Nedd8 rna, B4galt1 rna, Pitpnm2 rna, 2410001C21Rik rna, Actc1 rna, Rasal1 rna, Rnf123 rna, TDPOZ1 rna, 1300001I01Rik rna, Xrcc6bp1 rna, Rer1 rna, Cyb5b rna, Pcnp rna, Stmn1 rna, Nup62 rna, Gna11 rna, Ncapd2 rna, Dpp7 rna, Vipas39 rna, Arfgap1 rna, Cd72 rna, Mll2 rna, Klhdc2 rna, Mll3 rna, Rmnd1 rna, 2810008D09Rik rna, Wdr77 rna, Slc35c2 rna, Tlk2 rna, Pdcd6 rna, Irf3 rna, Rgl2 rna, Rrnad1 rna, Clk1 rna, BC005624 rna, Zcchc17 rna, Fermt3 rna, Dync1li1 rna, Ing4 rna, Ace rna, Mettl22 rna, Tef rna, Dnaja3 rna, Pafah1b3 rna, Pdcd11 rna, Atp2a1 rna, Sall1 rna, Ctsa rna, Atg4d rna, Rbm6 rna, Slc25a12 rna, Psmb7 rna, Dctn2 rna, Ino80 rna, Chtop rna, Fbxl3 rna, Bmi1 rna, Csnk1d rna, Arl1 rna, Clcn4-2 rna, Tuba3a rna, Oxct1 rna, Trim25 rna, Tbc1d23 rna, Pnp rna, Mbtd1 rna, Trim11 rna, Akt3 rna, Kif1c rna, Prpsap1 rna, Smap2 rna, Larp1 rna, Olfr456 rna, Supt4h1 rna, Spata2 rna, Uhrf1bp1l rna, Sae1 rna). rna immunoprecipitation, B cell, spleen, PMID 23553835